MNXR181652: aldehyde dehydrogenase [NAD(P)+]

Reaction: (5Z,7E,9E,14Z,17Z)-icosapentaenoate + NADPH = Eicosanal + NADP(+) + H2O
Not balanced or not checked.
Compounds:
- (5Z,7E,9E,14Z,17Z)-icosapentaenoate (MNXM4185; chebi:60025), C20H29O2, charge -1, SMILES CC/C=C\C/C=C\CCC/C=C/C=C/C=C\CCCC(=O)[O-]
- NADPH (MNXM738702; chebi:57783), C21H26N7O17P3, charge -4, SMILES NC(=O)C1=CN([C@@H]2O[C@H](COP(=O)([O-])OP(=O)([O-])OC[C@H]3O[C@@H](N4C=NC5=C4N=CN=C5N)[C@H](OP(=O)([O-])[O-])[C@@H]3O)[C@@H](O)[C@H]2O)C=CC1
- Eicosanal (MNXM51868; chebi:196292), C20H40O, charge 0, SMILES CCCCCCCCCCCCCCCCCCCC=O
- NADP(+) (MNXM5; chebi:58349), C21H25N7O17P3, charge -3, SMILES NC(=O)C1=CC=C[N+]([C@@H]2O[C@H](COP(=O)([O-])OP(=O)([O-])OC[C@H]3O[C@@H](N4C=NC5=C4N=CN=C5N)[C@H](OP(=O)([O-])[O-])[C@@H]3O)[C@@H](O)[C@H]2O)=C1
- H2O (WATER; mnx:WATER), H2O, charge 0, SMILES [H]O[H]
EC numbers: 1.2.1.5 (aldehyde dehydrogenase [NAD(P)(+)])

The same reaction in each source database:
- ModelSEED rxn36333 (aldehyde dehydrogenase [NAD(P)+]; ALDEHYDE-DEHYDROGENASE-NADORNOP+-RXN.c.metaexp.5Z7E9E14Z17Z-EICOSAPENTAENOATE_CPD-7882_NADP_NADPH; ALDH; aldehyde:NAD(P)+ oxidoreductase): H2O + NADP + eicosanal = NADPH + 12 H+ + (5Z,7E,9E,14Z,17Z)-Eicosapentaenoate
